aspergilazine A biosynthetic gene cluster from Streptomyces sp. NRRL S‑1868 (MIBiG BGC0003030)

Organism: Streptomyces sp. NRRL S‑1868 (NCBI taxon 1463892)
Biosynthetic class: NRPS
Locus: NZ_JOGD01000000, positions 60965-62987. Evidence linking the locus to the compound: Heterologous expression [doi:10.1021/acs.orglett.9b02666]
Annotation: completeness complete, quality questionable, entry retired (validation failed).

Compounds
- aspergilazine A: C32H32N6O4, 564.2485 Da; class Proline-derived, Tryptophan-derived, Diketopiperazine; SMILES C1C[C@H]2C(=O)N[C@H](C(=O)N2C1)CC3=CNC4=C3C=C(C=C4)N5C=C(C6=CC=CC=C65)C[C@H]7C(=O)N8CCC[C@H]8C(=O)N7; structure evidence: NMR [doi:10.1021/acs.orglett.9b02666]

References: doi:10.1021/acs.orglett.9b02666